Pathway figure: The biosynthetic pathway of bacterial murein
Paper: Beta-lactam Antibiotics: From Antibiosis to Resistance and Bacteriology. Kok-Fai Kong, et al. APMIS. ;118(1):1-36. PMC2894812, F4

Caption: The biosynthetic pathway of bacterial murein. The pathway initiates with committing steps, generating UDP-acetylmuramic acid (UDP-MurNAc). L-alanine, D-glutamic acid, lysine or diaminophenolic acid, and D-alanyl-D-alanine are enzymatically added to UDP-MurNAc in a stepwise manner. The formation of UDP-acetylmuramyl-pentapeptide (UDP-MurNAc-pentapeptide) occurs in the cytoplasm. Then, the UDP-MurNAc-pentapeptide is transferred to the cytoplasmic membrane where two lipid carriers (Lipid I and Lipid II) are involved in the joining of UDP-MurNAc-pentapeptide and UDP-acetylglucosamine (UDP-GlcNAc) to form a linear murein with protruding short peptide chains. Finally, the linear murein chains are cross-linked with each other and to pre-existing murein. A few chemical compounds are known to block this pathway. β-lactams are known to inhibit the cross-linking, whereas bacitracin inhibits the recycling of undecaprenyl. Moenomycin and vancomycin inhibit the function of Lipid II that carries the disaccharide peptide monomer units.
